ARG1 (Homo sapiens): relations recorded in PathBank
The pairs below are inferred automatically from reactions and complexes. Any citations are for those, not for the pair itself.

ARG1 catalyses a step that precedes the step catalysed by ODC1 [PMID 1008818, 2241902, 2317811, 2318872, 2515788, 7649538 and 2 more].